cobyrinate:L-glutamine amido-ligase (ADP-forming)
KEGG reaction R05815

[Equation]
Cobyrinate + 2 L-Glutamine + 2 ATP + 2 H2O <=> Cob(II)yrinate a,c diamide + 2 L-Glutamate + 2 ADP + 2 Orthophosphate

[Compounds]
* H2O (C00001, H2O)
* ATP (C00002, C10H16N5O13P3)
* ADP (C00008, C10H15N5O10P2)
* Orthophosphate (C00009, H3PO4)
* L-Glutamate (C00025, C5H9NO4)
* L-Glutamine (C00064, C5H10N2O3)
* Cobyrinate (C05773, C45H59CoN4O14)
* Cob(II)yrinate a,c diamide (C06504, C45H61CoN6O12)

[Substrate-product pairs]
* ATP / ADP (RC00002)
* L-Glutamate / L-Glutamine (RC00010)
* Cobyrinate / Cob(II)yrinate a,c diamide (RC01301)

[Pathways]
* Porphyrin metabolism (map00860)
* Metabolic pathways (map01100)
* Biosynthesis of cofactors (map01240)

[Modules]
* Cobalamin biosynthesis, anaerobic, uroporphyrinogen III => sirohydrochlorin => cobyrinate a,c-diamide (M00924)

[Enzymes]
* cobyrinate a,c-diamide synthase (EC 6.3.5.11)

[Orthologs]
* cobyrinic acid a,c-diamide synthase (cobB-cbiA, K02224)

[Comment]
* two-step reaction (see R09598+R09599)

[Cross-references]
* RHEA: 26292
